Pathway figure: Compartmentalization models for biosynthesis of penicillin, aflatoxin and trichothecene
Paper: Cellular compartmentalization of secondary metabolism. H. Corby Kistler, et al. Front Microbiol. 2015;6:68. PMC4321598, F1

Caption: Compartmentalization models for biosynthesis of penicillin, aflatoxin and trichothecene. (A) Synthesis of penicillin in P. chrysogenum. Pathway precursors and intermediates are abbreviated: AAA, L-α-aminoadipic acid; L-Cys, L-cysteine; L-Val, L-valine; PAA, phenylacetic acid; ACV, δ-(L-α-aminoadipyl)-L-cysteinyl-D-valine; IPN, isopenicillin N; PenG, penicillin G. Enzymes are abbreviated: ACVS, ACV synthetase; IPNS; isopenicillin N synthase; PCL, Phenylacetyl-CoA ligase; and IAT, IPN acyltransferase. (B) Synthesis of aflatoxin in A. parasiticus. Pathway intermediate abbreviation NA is norsolorinic acid. Enzymes are abbreviated: Nor-1, NA reductase; PksA, polyketide synthase A; Fas, Fatty acid synthase; Ver-1, versicolorin A dehydrogenase; OmtA, dihydro-sterigmatocystin O-methyltransferase; Vbs, versicolorin B synthase. (C) Synthesis of trichothecene in F. graminearum. Product abbreviation DON is deoxynivalenol. Enzymes are abbreviated: Tri1p, calonectrin oxygenase; Tri4p, trichodiene oxygenase, Hmr1p, 3-hydroxy-3-methyl-glutaryl-CoA reductase.
